Ortholog: 5-oxoprolinase (ATP-hydrolysing) subunit A
KEGG ortholog K07160
Symbol: pxpA
EC: 3.5.2.9

Reactions catalysed
ATP + 5-Oxoproline + 2 H2O <=> ADP + Orthophosphate + L-Glutamate (R00251)

Pathways
Glutathione metabolism (map00480)
Metabolic pathways (map01100)

Functional classification
Enzymes > 3. Hydrolases > 3.5  Acting on carbon-nitrogen bonds, other than peptide bonds > 3.5.2  In cyclic amides > 3.5.2.9  5-oxoprolinase (ATP-hydrolysing)

Genes in model organisms
Escherichia coli K-12 MG1655: pxpA
Bacillus subtilis subsp. subtilis 168: ycsF
Pseudomonas aeruginosa PAO1: PA0492, PA2112, PA4511

Cross-references
COG: COG1540
GO: 0017168

References
Niehaus TD et al. Discovery of a widespread prokaryotic 5-oxoprolinase that was hiding in plain sight. J Biol Chem 292:16360-16367 (2017) doi:10.1074/jbc.M117.805028
